SKP1: pathway-derived functional interactions
Reactome functional interaction network. Organism: Homo sapiens.

- SKP1 acts on [activation, same complex, shared input] APC, CTNNB1.
- SKP1 acts on [catalysis, same complex, shared input] NFKB1, NFKBIA, RELA, UBE2A, UBE2D1.
- SKP1 acts on [catalysis, shared input] UBA3, UBE2D2.
- SKP1 acts on [catalysis] GLI1, GLI2, GLI3, IREB2, NOTCH4, ORC1, SUFU.
- SKP1 acts on and is acted on by [catalysis, same complex, shared input] BTRC, CCDC22, CCNF, COMMD1, CUL1, DCUN1D3, FBXL12, FBXL13, FBXL14, FBXL15, FBXL16, FBXL18, FBXL19, FBXL20, FBXL21P, FBXL22, FBXL3, FBXL4, FBXL5, FBXL7, FBXL8, FBXO10, FBXO11, FBXO15, FBXO17, FBXO2, FBXO21, FBXO22, FBXO27, FBXO30, FBXO31, FBXO32, FBXO4, FBXO40, FBXO41, FBXO44, FBXO6, FBXO7, FBXO9, FBXW10, FBXW11, FBXW12, FBXW2, FBXW4, FBXW5, FBXW7, FBXW8, FBXW9, LMO7, RBX1, RPS27A, SKP2, UBA52, UBB, UBC.
- SKP1 acts on and is acted on by [catalysis, shared input] DTX3L, HECTD2, HERC5, HERC6, HUWE1, LONRF1, MIB2, MYLIP, NEDD4L, RBBP6, RBCK1, RLIM, RNF114, RNF115, RNF144B, RNF19A, RNF19B, RNF213, RNF217, SIAH1, SIAH2, SMURF2, SPSB1, TRIM21, TRIM36, TRIM69, TRIP12, UBR2, UNKL, WSB1, ZNRF1, ZNRF2.
- SKP1 is acted on by [catalysis, inhibition, same complex, shared input] DCUN1D1, NEDD8, UBE2M.
- SKP1 is acted on by [catalysis] ADRM1, COPS2, COPS3, COPS4, COPS5, COPS6, COPS7A, COPS7B, COPS8, GPS1, MAPK1, PSMA1, PSMA2, PSMA3, PSMA4, PSMA5, PSMA6, PSMA7, PSMB1, PSMB2, PSMB3, PSMB4, PSMB5, PSMB6, PSMB7, PSMC1, PSMC2, PSMC3, PSMC4, PSMC5, PSMC6, PSMD1, PSMD11, PSMD12, PSMD13, PSMD14, PSMD2, PSMD3, PSMD6, PSMD7, PSMD8, SEM1.
- SKP1 is acted on by [expression control] EP300, FOXA1, HDAC2.
- SKP1 is functionally linked, without direction, to [same complex, same reaction, shared input] CSH1, GH1, GH2, JAK2, PRL, PRLR.
- SKP1 is functionally linked, without direction, to [same complex, shared input] AMER1, AURKA, AXIN1, BACH1, BORA, CAND1, CCNE1, CCNE2, CD4, CDC20, CDK2, CDKN1A, CDKN1B, CHUK, CKS1B, CRY1, CRY2, CSNK1A1, FBXL17, FBXO5, FZR1, GSK3B, MAP3K14, MAP3K8, NFKB2, NFKBIB, NFKBIE, NOTCH1, NPM1, PER1, PER2, RBL2, REL, RELB, RUNX2, TCF7L2, TNIP2, TRRAP.
- SKP1 is functionally linked, without direction, to [same complex] CUL7, GLMN, SAE1, ZC3HC1.